SETD1B (SET domain containing 1B)
Signalling relations curated in SPIKE. Organism: Homo sapiens.

Member of: SETD1-COMPASS (complex)
Downstream: SETD1B activates (+) the regulation of H3K4-met by H3K4-unmet by methylation, acting on H3K4-unmet [Lee 2007, PMID 17355966]
Downstream: SETD1B activates (+) H3 by methylation, acting on H3C7 [Cheng 2010, PMID 20210320] [Ciofi 1993, PMID 8680430]
Interacts with: CXXC1 (IP) [PMID 18680430]